Text mining of the figure suggests these Homo sapiens genes: UAP1, EOGT, OGT, OGA

Caption: O-GlcNAcylation cycling and UDP-GlcNAc synthesis. The dynamic process of the O-GlcNAcylation cycle is controlled by OGT and OGA by adding and removing UDP-GlcNAc to proteins. Specifically, OGT utilizes UDP-GlcNAc to generate proteins, whereas OGA reverses this process by deglycosylation. This regulation of O-GlcNAcylation plays a key role in the control of various cellular activities and operations. Proteins labeled G have been shown to be O-GlcNAcylation. The hexosamine biosynthetic pathway (HBP) is an auxiliary pathway produced by glycolysis. Glucose is converted to glucosamine-6-phosphate (GlcN-6-P) by glutamine fructose-6-phosphate transaminase (GFAT1). Subsequent reactions produce the substrate of O-GlcNAc, UDP-GlcNAc. OGT has several isoforms in different cellular compartments: nucleoplasmic OGT (ncOGT) and truncated short OGT (sOGT) are found predominantly in the nucleus and cytoplasm; mitochondrial OGT (mOGT) and ncOGT operate within the mitochondria. The EGF structural domain-specific O-GlcNAc transferase (EOGT) is mainly located in the endoplasmic reticulum (ER) and mediates the transfer of UDP-GlcNAc to extracellular proteins. There are two main isoforms of OGA: the nucleocytoplasmic long isoform (lOGA); and the short isoform of OGA present in mitochondria (sOGA)
Paper: Crosstalk between O-GlcNAcylation and ubiquitination: a novel strategy for overcoming cancer therapeutic resistance. Kai Sun, et al. Exp Hematol Oncol. 2024;13(NA). PMC11529444, F2
Pathway figure: O-GlcNAcylation cycling and UDP-GlcNAc synthesis
